Caption: Visualisation of transcripts showing differential regulation between Arabidopsis and rice. A) Transcripts encoding proteins involved in redox functions, including the ascorbate glutathione cycle components, were visualised on a custom pathway image. The log2 fold change is shown for the control vs. treated as a heatmap for rice and Arabidopsis in response to cold, heat conditions. Transcripts showing an opposite response under cold conditions (pink boxes) and heat conditions (green boxes) are indicated. APX-Ascorbate Peroxidase, MDHAR-Monodehydroascrobate Reductase, DHAR-Dehydroascorbate Reductase, GR-Glutathione Reductase. B) Phylogenetic analysis of non-symbiotic hemoglobin encoding genes in rice and Arabidopsis. Fold changes in response to each abiotic stress is indicated within the coloured boxes (Drought - Blue, Salt - yellow, Cold - pink, Green - heat) where the colour of the font indicates up-regulation (red) or down-regulation (blue).
Paper: Common and distinct organ and stress responsive transcriptomic patterns in Oryza sativa and Arabidopsis thaliana. Reena Narsai, et al. BMC Plant Biol. 2010;10:262-262. PMC3095337, F5
Pathway figure: Visualisation of transcripts showing differential regulation between Arabidopsis and rice
